GMP biosynthesis via salvage pathway in Escherichia coli O1:K1 / APEC

Class: Purine metabolism

Sub-pathway: GMP from guanine
Step 1 of 1: Xanthine-guanine phosphoribosyltransferase, gene gpt (Ecok1_02450), UniProt A1A7U9, EC 2.4.2.-, 2.4.2.22
  guanine + 5-phospho-alpha-D-ribose 1-diphosphate => GMP + diphosphate [RHEA:25424]
  xanthine + 5-phospho-alpha-D-ribose 1-diphosphate => XMP + diphosphate [RHEA:10800]
  hypoxanthine + 5-phospho-alpha-D-ribose 1-diphosphate => IMP + diphosphate [RHEA:17973]
  Cofactors: Mg(2+)
  Location: Cell inner membrane; Peripheral membrane protein
  Evidence for the pathway: by sequence model
